Regulated entity: NFKBIB
Type: protein
Organism: Homo sapiens
Identifier: Q15653
Protein name: NF-kappa-B inhibitor beta

Curated causal relations that act on it:
- BTRC (F-box/WD repeat-containing protein 1A) destabilizes NFKBIB by binding.
  Evidence (PMID 10514424; Chlorocebus aethiops, COS cell): Interaction with beta-TrCP is also necessary for ubiquitination of IkappaBbeta upon stimulation of cells, and deletion of the F-box in beta-TrCP abolishes its ability to ubiquitinate IkappaBbeta. Therefore, these results indicate that beta-TrCP plays a critical role in the activation of NF-kappaB by assembling the ubiquitin ligase complex for both phosphorylated IkappaBalpha and IkappaBbeta.β-TrCP recognizes IκBα phosphorylated at Ser-32 and Ser-36 through its WD40 domain, whereas the F-box motif recruits additional proteins including Skp1 and Cullin to form the Skp1-cullin-F-box (SCF) ubiquitin ligase complex
- IKBKB (Inhibitor of nuclear factor kappa-B kinase subunit beta) down-regulates NFKBIB by phosphorylation.
  Evidence (PMID 9346241; Homo sapiens): We described the purification of a 900 kda protein kinase complex, the ikb kinase (ikk), that phosphorylates ikbalfa and ikbbeta at the sites that mediate their ubiquitination and degradation
- MAP3K7 (Mitogen-activated protein kinase kinase kinase 7) down-regulates NFKBIB by phosphorylation.
  Evidence (PMID 9480845; Homo sapiens): Overexpression oftak1together with its activator protein,tak1binding protein 1 (tab1), induced thenucleartranslocation of nf-kappa b p50/p65 heterodimer accompanied by the degradation of i kappa b alpha and i kappa b beta, and the expression of kappa b-dependent reporter gene.
- RPS6KA1 (Ribosomal protein S6 kinase alpha-1) destabilizes NFKBIB by phosphorylation at Ser19 (DADEWCDsGLGSLGP), Ser23 (WCDSGLGsLGPDAAA).
  Evidence (PMID 16822942; Homo sapiens): By using recombinant wild-type and mutant IkappaBbeta proteins, both active ERK2 and RSK1 were found to directly phosphorylate IkappaBbeta, but only active RSK1 phosphorylated IkappaBbeta on Ser19 and Ser23, two sites known to mediate the subsequent ubiquitination and degradation.
- Cullin 1-RBX1-Skp1 (complex: RBX1, SKP1, CUL1) destabilizes NFKBIB by polyubiquitination.
  Evidence (PMID 10514424; Chlorocebus aethiops, COS cell): Interaction with beta-TrCP is also necessary for ubiquitination of IkappaBbeta upon stimulation of cells, and deletion of the F-box in beta-TrCP abolishes its ability to ubiquitinate IkappaBbeta. Therefore, these results indicate that beta-TrCP plays a critical role in the activation of NF-kappaB by assembling the ubiquitin ligase complex for both phosphorylated IkappaBalpha and IkappaBbeta.β-TrCP recognizes IκBα phosphorylated at Ser-32 and Ser-36 through its WD40 domain, whereas the F-box motif recruits additional proteins including Skp1 and Cullin to form the Skp1-cullin-F-box (SCF) ubiquitin ligase complex